Left side:
- (S)-2,3,4,5-tetrahydrodipicolinate [(S)-2,3,4,5-tetrahydrodipicolinate(2−)]: CHEBI:16845; formula C7H7NO4, charge -2; SMILES O=C([O-])C1=N[C@H](C(=O)[O-])CCC1
- H2O [water]: CHEBI:15377; formula H2O, charge 0; SMILES O
- H(+) [hydron]: CHEBI:15378; formula H, charge 1; SMILES [H+]
Right side:
- (S)-2-amino-6-oxoheptanedioate [(S)-2-amino-6-oxopimelate]: CHEBI:58556; formula C7H10NO5, charge -1; SMILES [NH3+][C@@H](CCCC(=O)C(=O)[O-])C(=O)[O-]
Reaction SMILES (left to right): O=C([O-])C1=N[C@H](C(=O)[O-])CCC1.[H]O[H].[H+]>>[NH3+][C@@H](CCCC(=O)C(=O)[O-])C(=O)[O-]
Status: approved, chemically balanced.

Literature: PMID:762012

These participants make up RHEA:24797: (S)-2,3,4,5-tetrahydrodipicolinate + H2O + H(+) = (S)-2-amino-6-oxoheptanedioate
Cross-references: KEGG R04336; EcoCyc RXN-4821; MetaCyc RXN-4821
Comment: This reaction can occur spontaneously.
